3-Hydroxy-4-methylanthranilyl-[aryl-carrier protein]
KEGG compound C21375
Also called: 3-Hydroxy-4-methylanthranilyl-[acp]

Properties
  Formula: C8H8NO2SR

Reactions
  3-Hydroxy-4-methylanthranilyl-[aryl-carrier protein] + NADH + H+ + Oxygen <=> 3,5-Dihydroxy-4-methylanthranilyl-[aryl-carrier protein] + NAD+ + H2O (R11424, EC 1.14.13.223)

Cross-references
  PubChem: 319902605
